MNXR179652: R_Bc5

Reaction: D-xylose = D-Xylose_biomass
Not balanced or not checked.
Compounds:
- D-xylose (MNXM169454; chebi:53455), C5H10O5, charge 0, SMILES OC1OC[C@@H](O)[C@H](O)[C@H]1O
- D-Xylose_biomass (MNXM507517; seedM:cpd29760)

The same reaction in each source database:
- ModelSEED rxn31112 (R_Bc5): Xylose = D-Xylose_biomass
